Sryip2 (MGI:MGI:2178114)
Organism: Mus musculus
Type: Gene Ontology causal activity model

Annotated activities:
- Sryip2 has protein binding; input Sry [physical interaction: PMID 10410901]
Other statements:
- Sryip2 (located in nucleus) [direct assay: PMID 10410901]